# ULK2
Organism: Homo sapiens
Identifier: Q8IYT8
Protein name: Serine/threonine-protein kinase ULK2

Regulation collected from pathway and interaction resources:
- MTOR (Serine/threonine-protein kinase mTOR) inhibits ULK2 [ACSN, ARN, InnateDB, SIGNOR, SPIKE, Wang; PMID 11274345, 12150925, 12408816, 15755954, 17680028, 18000759, 19151919, 19225151, 19446321, 19568798, 19706736, 19864431, 21157483, 19211836]
- RPTOR (Regulatory-associated protein of mTOR) acts on ULK2 [ACSN; PMID 11274345, 12150925, 12408816, 15755954, 17680028, 18000759, 19151919, 19225151, 19446321, 19568798, 19706736, 19864431, 21157483]
- ULK2 (Serine/threonine-protein kinase ULK2) acts on ULK2 [HINT, InnateDB, SPIKE; PMID 19225151, 20562859, 30782972, 33200929, 18936157]
- RB1CC1 (RB1-inducible coiled-coil protein 1) activates ULK2 [HINT, InnateDB, SPIKE; PMID 19225151, 20562859, 18936157]
- ATG13 (Autophagy-related protein 13) activates ULK2 [HINT, InnateDB, SIGNOR, SPIKE; PMID 19225151, 20562859]
- PRKACA (cAMP-dependent protein kinase catalytic subunit alpha) acts on ULK2 [PhosphoSite, iPTMnet; PMID 26052940]
- TP53 (Cellular tumor antigen p53) acts on ULK2 [ARN; PMID 21475306]
- hsa-miR-26a-5p targets the mRNA of ULK2 [miRTarBase; PMID 33551645]
- hsa-miR-26b-5p targets the mRNA of ULK2 [miRTarBase; PMID 26920049]
- hsa-miR-335 targets the mRNA of ULK2 [ncRDeathDB; PMID 18185580]
- hsa-miR-335* targets the mRNA of ULK2 [ncRDeathDB; PMID 18185580]
- hsa-miR-885-3p targets the mRNA of ULK2 [ncRDeathDB; PMID 22071691]
- Phosphorylation at Ser1027 by PRKACA [PhosphoSite]
- Binding partners, no direction known: ATG101 [HINT, SPIKE; PMID 20562859, 33961781, 35271311]; CDC37 [SPIKE; PMID 20562859]

Intercellular roles and location: intracellular, receptor